Reaction: Protein N-phosphohistidine + 3-Hydroxypyruvate <-> Protein histidine + 3-Hydroxy-2-(Phosphonooxy)-2-propenoate (SABIO-RK)
MetaNetX Reaction: MNXR129719

Salmonella typhimurium: phosphoenolpyruvate---protein phosphotransferase (EC 2.7.3.9), ptsI (P0A249). Source: Phosphoryl exchange reaction catalyzed by enzyme I of the bacterial phosphoenolpyruvate: sugar phosphotransferase system. Kinetic characterization (PMID 6997300).
  3-Hydroxypyruvate + Protein N-phosphohistidine => 3-Hydroxy-2-(Phosphonooxy)-2-propenoate + Protein histidine; pH 7.5, 37 °C; concentration(3-Hydroxypyruvate) 0 to 0.005 M, Km(3-Hydroxypyruvate) 0.004 M